Target: CYP24A1
Class: enzyme
Family: CYP24, CYP26 and CYP27 families
Genes: human CYP24A1; mouse Cyp24a1; rat Cyp24a1

Ligands:
1. CTA091 (inhibitor, inhibition; pIC50 8.2; human; PMID 20347976)
2. compound 4d [PMID: 20655626] (inhibitor, inhibition; pIC50 4.8; human; PMID 20655626)
3. lunacalcipol (inhibitor, inhibition; pIC50 7.6; human; PMID 20347976)